Reserpine
Bos taurus, Comparative Toxicogenomics Database, MeSH D012110

Reserpine results in increased activity of protein:
- CPE, FURIN, PCSK1, PCSK2 (PMID 21540292)

Reserpine results in increased expression of mRNA:
- PENK, PNMT, TH (PMID 1970506)

Reserpine results in decreased expression of mRNA:
- PENK (PMID 3419535)
- PNMT (PMID 1970506)

Reserpine results in decreased secretion of protein:
- PENK (PMID 3419535)

Reserpine results in increased expression of protein alternative form:
- PENK (PMID 3668539)

Reserpine results in increased metabolism of protein:
- PENK (PMID 3021043)

Reserpine results in increased metabolism of protein alternative form:
- PENK (PMID 3958720)

Reserpine binds to protein:
- SLC18A2 (PMID 1357668)

Interactions in context:
- Cycloheximide inhibits the reaction [Reserpine results in increased expression of PENK protein alternative form] (PMID 6330725)
